3-oxoheptanoyl-[ACP] (cpd43323) in ModelSEED biochemistry

Formed in:
- H+ + Pentanoyl-CoA + Malonyl-acyl-carrierprotein- <=> CoA + CO2 + 3-oxoheptanoyl-[ACP] (rxn51515)
Consumed in:
- NADPH + H+ + 3-oxoheptanoyl-[ACP] <=> NADP + (3R)-hydroxyheptanoyl-[ACP] (rxn53825)